MNXR195925: reaction in the MetaNetX namespace

Reaction: dTDP-L-oleandrose + Avermectin B1b monosaccharide = Avermectin B1b + dTDP + 3 H(+)
Mass and charge balanced.
Compounds:
- dTDP-L-oleandrose (MNXM1082; chebi:29732), C17H28N2O14P2, charge 0, SMILES CO[C@H]1C[C@@H](OP(=O)(O)OP(=O)(O)OC[C@H]2O[C@@H](N3C=C(C)C(=O)NC3=O)C[C@@H]2O)O[C@@H](C)[C@@H]1O
- Avermectin B1b monosaccharide (MNXM1370814; chebi:29539), C40H58O11, charge 0, SMILES CO[C@H]1C[C@H](O[C@@H]2/C(C)=C/C[C@@H]3C[C@@H](C[C@]4(C=C[C@H](C)[C@@H](C(C)C)O4)O3)OC(=O)[C@@H]3C=C(C)[C@@H](O)[C@H]4OC/C(=C\C=C\[C@@H]2C)[C@]43O)O[C@@H](C)[C@@H]1O
- Avermectin B1b (MNXM1363745; keggC:C11967), C47H70O14, charge 0, SMILES CO[C@H]1C[C@H](O[C@H]2[C@H](C)O[C@@H](O[C@@H]3/C(C)=C/C[C@@H]4C[C@@H](C[C@]5(C=C[C@H](C)[C@@H](C(C)C)O5)O4)OC(=O)[C@@H]4C=C(C)[C@@H](O)[C@H]5OC/C(=C\C=C\[C@@H]3C)[C@]54O)C[C@@H]2OC)O[C@@H](C)[C@@H]1O
- dTDP (MNXM152; chebi:58369), C10H13N2O11P2, charge -3, SMILES CC1=CN([C@H]2C[C@H](O)[C@@H](COP(=O)([O-])OP(=O)([O-])[O-])O2)C(=O)NC1=O
- H(+) (MNXM1; mnx:PROTON), H, charge 1, SMILES [H+]
EC numbers: 2.4.1.-

The same reaction in each source database:
- KEGG R06497: Avermectin B1b monosaccharide + dTDP-L-oleandrose <=> Avermectin B1b + dTDP
